Protein ubiquitination in Notamacropus eugenii (Tammar wallaby) (Macropus eugenii)

Class: Protein modification

Member: E3 ubiquitin-protein ligase makorin-1, gene MKRN1, UniProt Q9TT91, EC 2.3.2.27
  S-ubiquitinyl-[E2 ubiquitin-conjugating enzyme]-L-cysteine + [acceptor protein]-L-lysine = [E2 ubiquitin-conjugating enzyme]-L-cysteine + N(6)-ubiquitinyl-[acceptor protein]-L-lysine.
  Function: E3 ubiquitin ligase catalyzing the covalent attachment of ubiquitin moieties onto substrate proteins. These substrates include FILIP1, p53/TP53, CDKN1A and TERT. Keeps cells alive by suppressing p53/TP53 under normal conditions, but stimulates apoptosis by repressing CDKN1A under stress conditions. Acts as a negative regulator of telomerase. Has negative and positive effects on RNA polymerase II-dependent transcription.
